Pathway: CTP biosynthesis via de novo pathway
Organism: Cereibacter sphaeroides (strain ATCC 17029 / ATH 2.4.9) (Rhodobacter sphaeroides)

Class: Pyrimidine metabolism

Sub-pathway: UDP from UMP (UMPK route)
Step 1 of 1: Uridylate kinase, gene pyrH (Rsph17029_1362), UniProt A3PJF6, EC 2.7.4.22
  UMP + ATP = UDP + ADP [RHEA:24400]
  Regulation: Allosterically activated by GTP. Inhibited by UTP.
  Location: Cytoplasm
  Function: Catalyzes the reversible phosphorylation of UMP to UDP.
  Evidence for the pathway: by sequence model

Sub-pathway: CTP from UDP
Step 2 of 2: CTP synthase, gene pyrG (Rsph17029_2012), UniProt A3PLA0, EC 6.3.4.2
  UTP + L-glutamine + ATP + H2O = CTP + L-glutamate + ADP + phosphate + 2 H(+) [RHEA:26426]
  L-glutamine + H2O = L-glutamate + NH4(+) [RHEA:15889]
  UTP + NH4(+) + ATP = CTP + ADP + phosphate + 2 H(+) [RHEA:16597]
  Regulation: Allosterically activated by GTP, when glutamine is the substrate; GTP has no effect on the reaction when ammonia is the substrate. The allosteric effector GTP functions by stabilizing the protein conformation that binds the tetrahedral intermediate(s) formed during glutamine hydrolysis. Inhibited by the product CTP, via allosteric rather than competitive inhibition.
  Function: Catalyzes the ATP-dependent amination of UTP to CTP with either L-glutamine or ammonia as the source of nitrogen. Regulates intracellular CTP levels through interactions with the four ribonucleotide triphosphates.
  Evidence for the pathway: by sequence model
